CEP72 (centrosomal protein 72kDa)
Signalling relations curated in SPIKE. Organism: Homo sapiens.

- Interacts with: SPATA2 (Y2H) [PMID 16189514, 17145710]; LNX1 (Y2H) [PMID 16189514, 17145710]; ZBTB16 (Y2H) [PMID 16189514]; MCM10 (Y2H) [PMID 16189514]; ZNF417 (Y2H) [PMID 16189514, 17145710]; IGHM (Y2H) [PMID 17145710]; KIAA0408 (Y2H) [PMID 16189514]